Organism: Plasmodium falciparum 3D7
Source: Malaria Parasite Metabolic Pathways (MPMP)

Roles in the map and the genes that fill them:
- adenylyl cyclase (EC 4.6.1.1): PF3D7_0802600 (Adenylyl cyclase, Acb)
- DYN1: PF3D7_1145400 (dynamin-like protein)
- DYN2: PF3D7_1037500 (dynamin-like protein)
- FIS1: PF3D7_1325600 (mitochondrial fission 1 protein, putative)
- PfeIK1 (EC 2.7.11.1): PF3D7_1444500 (eukaryotic initiation factor 2alpha kinase 1)
- PfMORC: PF3D7_1468100 (MORC family protein)
- PfPK7 (EC 2.7.11.17): PF3D7_1123100 (calcium-dependent protein kinase 7)
- Phospholipase C (EC 3.1.4.11): PF3D7_1013500 (phosphoinositide-specific phospholipase C)
- Protein kinase A (EC 2.7.11.11): PF3D7_0934800 (cAMP-dependent protein kinase catalytic subunit)
- receptor: PF3D7_0422800 (serpentine receptor 12, putative)

This is the pathway Activation of the calcium and cAMP signaling pathway by melatonin

Category: Physiology > Other functional processes
